A mathematical model (Homo sapiens)

Compartments: compartment (size 1) NCIT:C13356

Species
- C_Uninfected_CD4: initial 1000; NCIT:C12537; EFO:0001460
- I_Infected_CD4: initial 1; NCIT:C12537; BTO:0000152
- F_CTL: initial 1; CL:0000910
- V_Virus: initial 200; NCIT:C14219

Reactions
1. CD4_Uninfected_Growth: (nothing) => C_Uninfected_CD4
   rate = compartment * Function_for_CD4_Uninfected_Growth(lambda, C_ast)
   NCIT:C18081
2. CD4_Uninfected_Death: C_Uninfected_CD4 => (nothing)
   rate = compartment * lambda * C_Uninfected_CD4
   GO:0008219
3. CD4_Infected_Death: I_Infected_CD4 => (nothing)
   rate = compartment * a * I_Infected_CD4
   GO:0008219
4. CTL_Death: F_CTL => (nothing)
   rate = compartment * b * F_CTL
   GO:0008219
5. Virus_Degradation: V_Virus => (nothing)
   rate = compartment * k * V_Virus
6. CD4_Uninfected_Infection: C_Uninfected_CD4 => I_Infected_CD4
   modifier: V_Virus (raises the rate)
   rate = compartment * Function_for_CD4_Uninfected_Infection(beta, C_Uninfected_CD4, V_Virus)
   NCIT:C128320
7. CD4_Infected_Clearance_CTL: I_Infected_CD4 => (nothing)
   modifier: F_CTL (raises the rate)
   rate = compartment * Function_for_CD4_Infected_Clearance_CTL(rho, F_CTL, I_Infected_CD4)
   GO:0001913
8. CTL_Stimulation: (nothing) => F_CTL
   modifiers: C_Uninfected_CD4 (raises the rate), V_Virus (raises the rate)
   rate = compartment * Function_for_CTL_Stimulation(e, C_Uninfected_CD4, V_Virus, F_CTL, C_ast)
   NCIT:C61406
9. Virus_Production: (nothing) => V_Virus
   modifier: I_Infected_CD4 (raises the rate)
   rate = compartment * Function_for_Virus_Production(a, N, I_Infected_CD4)
   GO:0019076

Functions
- Function_for_CD4_Uninfected_Growth(lambda, C_ast) = lambda * C_ast
- Function_for_CD4_Infected_Clearance_CTL(rho, F, I) = rho * F * I
- Function_for_CD4_Uninfected_Infection(beta, C, V) = beta * C * V
- Function_for_Virus_Production(a, N, I) = a * N * I
- Function_for_CTL_Stimulation(e, C, V, F, C_ast) = e * C * V * F / (C_ast + F)

Parameters
C_ast = 1000; N = 2000; beta = 5.75e-05; lambda = 0.01; a = 1; k = 23; d_0 = 0.001; a_L = 0.1; rho = 1; b = 0.1; e = 0.001

Initial assignments
- C_Uninfected_CD4 = C_ast

This is Aavani2019 - The role of CD4 T cells in immune system activation and viral reproduction in a simple model for HIV infection (BioModels BIOMD0000000876).

Organism: Homo sapiens
Publication: doi:10.1016/j.apm.2019.05.028
Annotated as: NCIT:C14219, NCIT:C12543, NCIT:C17930

This is a mathematical model comprised of a simple system of four ordinary differential equations that account for the two opposing roles of infected and healthy cytotoxic T lymphocytes within the context of HIV infection, with each type responsible for the production of virus and the activation and stimulation of immune responses, respectively.
Publication: The role of CD4 T cells in immune system activation and viral reproduction in a simple model for HIV infection | Aavani, P., Allen, L.J.S. | Applied Mathematical Modelling , 11/ 2019 , Volume 75 , pages: 210-222 , DOI: 10.1016/j.apm.2019.05.028 | Department of Biological Sciences, Texas Tech University, 2901 Main St., Lubbock, TX 79409, United States | CD4 T cells play a fundamental role in the adaptive immune response including the stimulation of cytotoxic lymphocytes (CTLs). Human immunodeficiency virus (HIV) which infects and kills CD4 T cells causes progressive failure of the immune system. However, HIV particles are also reproduced by the infected CD4 T cells. Therefore, during HIV infection, infected and healthy CD4 T cells act in opposition to each other, reproducing virus particles and activating and stimulating cellular immune responses, respectively. In this investigation, we develop and analyze a simple system of four ordinary differential equations that accounts for these two opposing roles of CD4 T cells. The model illustrates the importance of the CTL immune response during the asymptomatic stage of HIV infection. In addition, the solution behavior exhibits the two stages of infection, asymptomatic and final AIDS stages. In the model, a weak immune response results in a short asymptomatic stage and faster development of AIDS, whereas a strong immune response illustrates the long asymptomatic stage. A model with a latent stage for infected CD4 T cells is also investigated and compared numerically with the original model. The model shows that strong stimulation of CTLs by CD4 T cells is necessary to prevent progression to the AIDS stage.